Organism: Escherichia coli K-12 MG1655
EC: 3.6.4.-
General function: transcription-coupled nucleotide-excision repair, DNA damage recognition
Specific function: Couples transcription and DNA repair by recognizing RNA polymerase (RNAP) stalled at DNA lesions. Mediates ATP-dependent release of RNAP and its truncated transcript from the DNA, and recruitment of nucleotide excision repair machinery to the damaged site. Can also dissociate RNAP that is blocked by low concentration of nucleoside triphosphates or by physical obstruction, such as bound proteins. In addition, can rescue arrested complexes by promoting forward translocation. Has ATPase activity, which is required for removal of stalled RNAP, but seems to lack helicase activity. May act through a translocase activity that rewinds upstream DNA, leading either to translocation or to release of RNAP when the enzyme active site can not continue elongation.

Gene Ontology
Function: ATP binding; ATP-dependent helicase activity; cellular response to DNA damage stimulus; cytoplasm; damaged DNA binding; DNA binding; DNA repair; regulation of transcription, DNA-templated; transcription-coupled nucleotide-excision repair, DNA damage recognition

Protein: Transcription-repair-coupling factor (mfd, b1114, UniProt P30958)